Organism: Homo sapiens
EC: 3.1.3.-

Reactions catalysed:
Sphinganine 1-phosphate + Adenosine diphosphate => Sphinganine + Adenosine triphosphate
Sphingosine 1-phosphate + Adenosine diphosphate => Sphingosine + Adenosine triphosphate
Ceramide (d18:1/18:0) => CerP(d18:1/18:0)

Function:
Has specific phosphohydrolase activity towards sphingoid base 1-phosphates. Has high phosphohydrolase activity against dihydrosphingosine-1-phosphate and sphingosine-1-phosphate (S1P) in vitro. May play a role in attenuating intracellular sphingosine 1-phosphate (S1P) signaling. May play a role in pro-inflammatory signaling.

Enzyme or complex: Sphingosine-1-phosphate phosphatase 2 (SGPP2, UniProt Q8IWX5)